ATP-dependent DNA helicase rep (rep, b3778, UniProt P09980)

Organism: Escherichia coli K-12 MG1655
EC: 5.6.2.4
Location: Cytoplasmic
General function: Replication, recombination and repair
Specific function: Rep helicase is a single-stranded DNA-dependent ATPase involved in DNA replication; it can initiate unwinding at a nick in the DNA. It binds to the single-stranded DNA and acts in a progressive fashion along the DNA in the 3' to 5' direction